Casp2 (MGI:MGI:97295)
GO-CAM causal activity model. Organism: Mus musculus.

Annotated activities:
- Casp2 has cysteine-type endopeptidase activity [direct assay: PMID 16183742]
- Casp2 acts causally upstream of or within apoptotic signaling pathway [direct assay: PMID 12477715]
- Casp2 acts causally upstream of or within positive regulation of apoptotic process [sequence orthology: PMID 8087842]
- Casp2 acts causally upstream of or within negative regulation of apoptotic process [sequence orthology: PMID 8087842]
- Casp2 acts causally upstream of or within extrinsic apoptotic signaling pathway in absence of ligand (occurs in oocyte) [mutant phenotype: PMID 11536012]
- Casp2 acts causally upstream of or within proteolysis [automatically integrated combinatorial: PMID 12819136]
- Casp2 acts causally upstream of or within ectopic germ cell programmed cell death (occurs in oocyte) [genetic interaction: PMID 11536012]
- Casp2 acts causally upstream of or within positive regulation of apoptotic signaling pathway [genetic interaction: PMID 16183742]
- Casp2 has peptidase activity [automatically integrated combinatorial: PMID 12819136]
- Casp2 has protein binding; input Kpna2 [physical interaction: PMID 12477715]
Other statements:
- Casp2 (located in cytoplasm (part of taste bud; part of taste receptor cell)) [direct assay: PMID 10931486]
- Casp2 (located in nucleus) [direct assay: PMID 12477715]